Nfkbiz mouse PMID:30224457
GO-CAM causal activity model. Organism: Mus musculus.
Gene products: Myd88, Nfkb1, Nfkbiz, Stat3

Activities:
1. activity of Nfkbiz [PMID 30224457]
   occurs in: keratinocyte [PMID 30224457]
   part of: cellular response to cytokine stimulus [PMID 30224457]

2. activity of Nfkb1 [PMID 30224457]
   occurs in: keratinocyte [PMID 30224457]
   part of: positive regulation of transcription by RNA polymerase II [PMID 30224457]

3. activity of Stat3 [PMID 30224457]
   occurs in: keratinocyte [PMID 30224457]
   part of: positive regulation of transcription by RNA polymerase II [PMID 30224457]

4. activity of Nfkbiz [PMID 30224457]
   part of: skin development [PMID 30224457]

5. activity of Nfkbiz [PMID 30224457]
   part of: gene expression [PMID 30224457]

6. activity of Nfkbiz [PMID 30224457]
   part of: inflammatory response [PMID 30224457]

7. activity of Nfkbiz [PMID 30224457]
   part of: keratinocyte proliferation [PMID 30224457]

8. activity of Nfkbiz [PMID 30224457]
   part of: cytokine-mediated signaling pathway [PMID 30224457]

9. activity of Myd88 [PMID 30224457]
   part of: positive regulation of transcription by RNA polymerase II [PMID 30224457]